Pathway figure: Combined metabolic analyses for the biosynthesis pathway of l-threonine in Escherichia coli
Paper: Combined metabolic analyses for the biosynthesis pathway of l-threonine in Escherichia coli . Qiang Yang, et al. Front Bioeng Biotechnol. 2022;10:1010931. PMC9500239, F1

Caption: Metabolic network of Thr synthesis. 1) Glc: Glucose; 2) Glc6P: Glucose-6-phosphate; 3) PEP: Phosphoenolpyruvate; 4) Pyr: Pyruvate; 5) Fru6P: Fructose- 6-phosphate; 6) GAP: Glyceradehyde-3-phosphate; 7) P3G: 3-phosphoglycerate; 8) AcCoA: AcetylcoenzymeA; 9) Ribu5P: Ribulose-5-phosphate; (10) Xyl5P: Xylulose-5-phosphate; 11) Rib5P: Ribose-5-phosphate; 12) Sed7P: Sedoheptulose-7-phosphate; 13) E4P: Erythrose-4-phosphate; 14) OAA: Qxaloacetate; 15) α-KG: α-ketoglutarate; 16) NADPH: Nicotinamide adenine dinu-cleotide phosphate; 17) Glu: Glutamate; 18) αKiv: α-ketoisovalerate; 19) Asp: Aspartate; (20) Hom: Homoserine; 21) DAHP: 3-deoxy-d-arabi-noheptulosonate-7-phosphate.
